Pathway figure: Architecture of the Adaptive Feature Alignment Module (AFAM) with Local and Global Pathway
Paper: APF-YOLOV8: Enhancing Multiscale Detection and Intra-Class Variance Handling for UAV-Based Insulator Power Line Inspections. Rita Aitelhaj, et al. F1000Res. 2025;14(NA). PMC12391864, F4
